MNXR185059: reaction in the MetaNetX namespace

Reaction: stellatic aldehyde (MNXM165162) + Reduced flavin (MNXM728242) + O2 (MNXM735438) = stellatate (MNXM169134) + Flavin (MNXM729101) + H2O (WATER)
Not balanced or not checked.
Compounds:
- stellatic aldehyde (MNXM165162; metacycM:CPD-18555), C25H38O, charge 0, SMILES C=C(C)[C@H]1CC[C@]2(C)[C@@H]1CC[C@]1(C)C/C=C(\C=O)CC/C=C(\C)CC[C@H]12
- Reduced flavin (MNXM728242; seedM:cpd21035), C12H11N4O2*, charge 0, SMILES [*]N1C2=CC(C)=C(C)C=C2NC2C(=O)NC(=O)N=C21
- O2 (MNXM735438; chebi:15379), O2, charge 0, SMILES O=O
- stellatate (MNXM169134; chebi:167454), C25H37O2, charge -1, SMILES C=C(C)[C@H]1CC[C@]2(C)[C@@H]1CC[C@]1(C)C/C=C(\C(=O)[O-])CC/C=C(\C)CC[C@H]12
- Flavin (MNXM729101; seedM:cpd11630), C12H9N4O2*, charge 0, SMILES [*]N1C2=CC(C)=C(C)C=C2N=C2C(=O)NC(=O)N=C21
- H2O (WATER; mnx:WATER), H2O, charge 0, SMILES [H]O[H]

The same reaction in each source database:
- ModelSEED rxn43282: O2 + Reduced flavin + stellatic aldehyde = H2O + 2 H+ + Flavin + stellatate
